Oxamic Acid
Rattus norvegicus, Comparative Toxicogenomics Database, MeSH D010072

Effects on cell and tissue processes:
- Oxamic Acid inhibits the reaction [LEP protein inhibits the reaction [Dietary Fats inhibits the reaction [Glucose results in decreased gluconeogenesis]]], in Plasma (PMID 29374061)
